# ATP8A1-CDC50A P4-ATPase complex
Type: complex
Organism: Homo sapiens
Identifier: SIGNOR-C669
Members: TMEM30A, ATP8A1

Curated causal relations that act on it:
ATP8A1 (Phospholipid-transporting ATPase IA) is a component of ATP8A1-CDC50A P4-ATPase complex (complex).
  Evidence (PMID 30509129; Homo sapiens): P4-ATPases, a subfamily of the P-type ATPase super-family, are conserved in all eukaryotes (Table 1) (33, 34). P4-ATPases form heteromeric complexes with members of the CDC50 protein family. CDC50 proteins are reminiscent of the β-subunit of oligomeric P2C-ATPases such as Na+/K+ and H+/K+ pumps, another subfamily of the P-type ATPase superfamily (Fig. 1) (18, 35–38). Most human P4-ATPases form heterodimers with CDC50 proteins, which contain 2 transmembrane (TM) segments and a glycosylated exoplasmic domain (Fig. 1) (25, 29, 37, 39–41). Mammalian CDC50A and CDC50B seem to be expressed in many tissues, whereas CDC50C is specifically expressed in spermatocytes and spermatids

TMEM30A (Cell cycle control protein 50A) is a component of ATP8A1-CDC50A P4-ATPase complex (complex).
  Evidence (PMID 30509129; Homo sapiens): P4-ATPases, a subfamily of the P-type ATPase super-family, are conserved in all eukaryotes (Table 1) (33, 34). P4-ATPases form heteromeric complexes with members of the CDC50 protein family. CDC50 proteins are reminiscent of the β-subunit of oligomeric P2C-ATPases such as Na+/K+ and H+/K+ pumps, another subfamily of the P-type ATPase superfamily (Fig. 1) (18, 35–38). Most human P4-ATPases form heterodimers with CDC50 proteins, which contain 2 transmembrane (TM) segments and a glycosylated exoplasmic domain (Fig. 1) (25, 29, 37, 39–41). Mammalian CDC50A and CDC50B seem to be expressed in many tissues, whereas CDC50C is specifically expressed in spermatocytes and spermatids